# sigma54 sigmulon

Organism: Escherichia coli K-12 MG1655
Source: RegulonDB 14.5

Promoters:
- yahEp (first gene yahE, DUF2877 domain-containing protein YahE); -35 box TGGAAG; -10 box TGCTT; weak evidence; PMID 14529615, 19969540, 10536136
- yaaUp (first gene yaaU, putative transporter YaaU); -35 box TGGAGC; -10 box TGAAA; weak evidence; PMID 14529615, 19969540, 10536136
- crlp2; -35 box TGGTAA; -10 box TTGCAT; weak evidence; PMID 14529615, 19969540, 24474781, 10536136
- nikAp2 (first gene nikA, Ni(2+) ABC transporter periplasmic binding protein); -35 box TGGCAA; -10 box AGCGT; weak evidence; PMID 14529615, 19969540, 10536136
- emrDp (first gene emrD, multidrug efflux pump EmrD); -35 box TGGCGT; -10 box GGCTA; weak evidence; PMID 14529615, 19969540, 10536136
- yhjCp (first gene rcdB, putative DNA-binding transcriptional regulator YhjC); -35 box TGGTTA; -10 box TGCAA; weak evidence; PMID 14529615, 19969540, 10536136
- ygfKp (first gene ygfK, putative oxidoreductase, Fe-S subunit); -35 box TGGCAA; -10 box TGCGA; weak evidence; PMID 14529615, 19969540, 10536136
- radDp (first gene radD, DNA repair helicase RadD); -35 box TGGCAT; -10 box AGCAG; weak evidence; PMID 14529615, 19969540, 10536136
- htpGp3 (first gene htpG, chaperone protein HtpG); -35 box TGGAAC; -10 box GGCAG; weak evidence; PMID 14529615, 19969540, 10536136
- flhDp2 (first gene flhD, DNA-binding transcriptional dual regulator FlhD); -35 box TGGGAC; -10 box CGCTG; weak evidence; PMID 14529615, 19969540, 10536136
- actPp (first gene actP, acetate/glycolate:cation symporter); -35 box TGGCGG; -10 box GGCGA; weak evidence; PMID 14529615, 19969540, 10536136
- rhaDp (first gene rhaD, rhamnulose-1-phosphate aldolase); -35 box AGGCCT; -10 box GGCAA; weak evidence; PMID 14529615, 19969540, 10536136
- xdhAp2 (first gene xdhA, putative xanthine dehydrogenase molybdenum-binding subunit XdhA); -35 box TGGCG; -10 box TGCCTG; strong evidence; PMID 10986234, 19969540
- acrDp2 (first gene acrD, multidrug efflux pump RND permease AcrD); -35 box TGGCTC; -10 box TGCCG; weak evidence; PMID 14529615, 19969540, 10536136
- astCp2 (first gene astC, succinylornithine transaminase); -35 box TGGCAC; -10 box TGCAA; confirmed evidence; PMID 12003934, 14529615, 9696780
- pspAp (first gene pspA, phage shock protein A); -35 box TGGCAC; -10 box TGTAT; weak evidence; PMID 14529615, 1717346
- potFp1 (first gene potF, putrescine ABC transporter periplasmic binding protein); -35 box ATGCAC; -10 box TGCAT; weak evidence; PMID 11528004, 14529615, 10536136
- argTp (first gene argT, lysine/arginine/ornithine ABC transporter periplasmic binding protein); -35 box TGGCAT; -10 box TGCAT; weak evidence; PMID 10536136, 11528004, 14529615, 3118148
- prpBp (first gene prpB, 2-methylisocitrate lyase); -35 box TGGCAC; -10 box TGCTT; weak evidence; PMID 11528004, 14529615, 10536136
- yeaGp1 (first gene yeaG, protein kinase YeaG); -35 box TGGCAT; -10 box TGCTG; weak evidence; PMID 11528004, 14529615, 10536136
- yhdWp (first gene yhdW, putative ABC transporter periplasmic binding protein YhdW); weak evidence; PMID 11528004, 10536136
- ddpXp1 (first gene ddpX, D-alanyl-D-alanine dipeptidase); -35 box TGGCAT; -10 box TGCAT; weak evidence; PMID 11528004, 14529615, 19969540, 10536136
- gltIp2; weak evidence; PMID 11528004
- rutAp (first gene rutA, pyrimidine monooxygenase RutA); -35 box TGGCAT; -10 box TGCAA; weak evidence; PMID 11528004, 14529615, 19969540, 10536136
- htrEp1; -35 box TGGCAA; -10 box TGCAA; weak evidence; PMID 14529615
- rayTp1; -35 box TGGCGC; -10 box TGCCT; weak evidence; PMID 14529615
- ffsp5; -35 box TGGCAC; -10 box TGCAA; weak evidence; PMID 14529615
- ybcKp1; -35 box TGGCGT; -10 box TGCAA; weak evidence; PMID 14529615
- insHp6; -35 box TGGCAC; -10 box TGCTT; weak evidence; PMID 14529615
- ybiOp5; -35 box TGGCAA; -10 box TGCAT; weak evidence; PMID 14529615
- efeOp2; -35 box TGGCAT; -10 box TGCCA; weak evidence; PMID 14529615
- pinEp3; -35 box TGGCAT; -10 box TGCTT; weak evidence; PMID 14529615
- ycgGp7; -35 box TGGCAT; -10 box TGTAT; weak evidence; PMID 14529615
- ycgNp1; -35 box TGGCGT; -10 box TGCAA; weak evidence; PMID 14529615
- pgpBp9; -35 box TGCCAC; -10 box TGCAT; weak evidence; PMID 14529615
- ycjDp5; -35 box TGGCAT; -10 box TGCAT; weak evidence; PMID 14529615
- tusp2; -35 box TGGCAT; -10 box CGCAA; weak evidence; PMID 14529615
- rydBp1; -35 box TGGCGT; -10 box TGCAT; weak evidence; PMID 14529615
- pabBp6; -35 box TGGCGC; -10 box TGCTA; weak evidence; PMID 14529615
- pabBp7; -35 box TGGCAC; -10 box TGCCA; weak evidence; PMID 14529615
- yebVp2; -35 box TGGCAC; -10 box TGCCT; weak evidence; PMID 14529615
- yeiBp2; -35 box TGGCAT; -10 box TGCAA; weak evidence; PMID 14529615
- yfeAp6; -35 box TGGCCC; -10 box TGCTT; weak evidence; PMID 14529615
- tmcAp5; -35 box TGGCAC; -10 box CGCTA; weak evidence; PMID 14529615
- ppkp6; -35 box TGGCAT; -10 box TGCCA; weak evidence; PMID 14529615
- iscXp3; -35 box TTGCAC; -10 box TGCAT; weak evidence; PMID 14529615
- ispFp3; -35 box TGGCAC; -10 box CGCAA; weak evidence; PMID 14529615
- yqeGp5; -35 box TGGCAC; -10 box TGCAA; weak evidence; PMID 14529615
- yggMp1; -35 box TGGCAC; -10 box CGCAA; weak evidence; PMID 14529615
- rfaEp1; -35 box TGGCGC; -10 box TGCTT; weak evidence; PMID 14529615
- yrdBp1; -35 box TGGCAC; -10 box TGCCT; weak evidence; PMID 14529615
- yrdBp4; -35 box TGGCAC; -10 box TGCCT; weak evidence; PMID 14529615
- yheVp1; -35 box TGGCAT; -10 box CGCAT; weak evidence; PMID 14529615
- hslOp4; -35 box TGGCAC; -10 box TGCCT; weak evidence; PMID 14529615
- rsmDp2; -35 box TGGCAC; -10 box CGCTA; weak evidence; PMID 14529615
- yhhMp1; -35 box TGGCCC; -10 box TGCAT; weak evidence; PMID 14529615
- yhiDp1; -35 box TTGCAT; -10 box TGCAT; weak evidence; PMID 14529615
- typAp1; -35 box TTGCAC; -10 box TGCTT; weak evidence; PMID 14529615
- yihLp1; -35 box TGTCAC; -10 box TGCAA; weak evidence; PMID 14529615
- yihLp5; -35 box TGGCGT; -10 box TGCTT; weak evidence; PMID 14529615
- ompLp1; -35 box TGGCAA; -10 box TGCAT; weak evidence; PMID 14529615
- zapBp1; -35 box TGGCAA; -10 box TGCAA; weak evidence; PMID 14529615
- yjaGp4; -35 box TGGCGT; -10 box TGCAT; weak evidence; PMID 14529615
- yjaAp3; -35 box TTGCAT; -10 box TGCAT; weak evidence; PMID 14529615
- ytfFp6; -35 box TGGCAT; -10 box CGCAT; weak evidence; PMID 14529615
- yjhUp1; -35 box TGCCAC; -10 box TGCAT; weak evidence; PMID 14529615
- mcrCp5; -35 box TGGCAC; -10 box CGCAA; weak evidence; PMID 14529615
- rsmCp1; -35 box TGGCAA; -10 box TGCAA; weak evidence; PMID 14529615
- yjjXp6; -35 box TGGCAC; -10 box TGCAT; weak evidence; PMID 14529615
- relAp3 (first gene relA, GDP/GTP pyrophosphokinase); strong evidence; PMID 24947454
- relAp4 (first gene relA, GDP/GTP pyrophosphokinase); strong evidence; PMID 24947454
- glpQp (first gene glpQ, glycerophosphoryl diester phosphodiesterase GlpQ); -35 box TGGACT; -10 box GCTGG; strong evidence; PMID 30536863
- gnsAp1 (first gene gnsA, putative phosphatidylethanolamine synthesis regulator GnsA); -35 box TGGCTT; -10 box TTTCT; strong evidence; PMID 30536863
- ybhKp; -35 box TGGCAG; -10 box TGCTG; weak evidence; PMID 11528004, 14529615, 10536136
- xapBp3 (first gene xapB, xanthosine:H+ symporter XapB); -35 box TGGCAA; -10 box ACGAT; strong evidence; PMID 30536863
- kchp; -35 box GGGCAC; -10 box TGCAA; weak evidence; PMID 11528004, 14529615, 10536136
- puuPp (first gene ymjE, protein YmjE); -35 box TGGAGC; -10 box GGCAA; weak evidence; PMID 11528004, 14529615, 19969540, 10536136
- patAp2 (first gene patA, putrescine aminotransferase); -35 box TGGCGC; -10 box TGCAA; strong evidence; PMID 12617754, 14529615
- rseDp1 (first gene rseD, rpoE leader peptide); -35 box CGGATA; -10 box TGCTA; strong evidence; PMID 27629414
- norVp (first gene norV, anaerobic nitric oxide reductase flavorubredoxin); -35 box TGGCAC; -10 box TGCAA; strong evidence; PMID 11528004, 14529615, 15375149, 19969540, 10536136
- ibpBp (first gene ibpB, small heat shock protein IbpB); -35 box GGCCGC; -10 box GGCCT; weak evidence; PMID 11374870, 14529615
- pspGp (first gene pspG, phage shock protein G); -35 box TGGCAT; -10 box TGTAA; strong evidence; PMID 14529615, 15485810
- rtcRp; weak evidence; PMID 9738023
- dcuDp2 (first gene dcuD, putative transporter DcuD); -35 box TGGCAG; -10 box CTCTT; weak evidence; PMID 10525738, 14529615, 10536136
- aslBp (first gene aslB, putative anaerobic sulfatase maturation enzyme AslB); -35 box TGGTAG; -10 box TGGTT; weak evidence; PMID 14529615, 19969540, 10536136
- glmYp1 (first gene glmY, small regulatory RNA GlmY); -35 box TGGCAC; -10 box TGCAT; strong evidence; PMID 14529615, 14602901, 19843219
- chaCp (first gene chaC, glutathione-specific γ-glutamylcyclotransferase); -35 box TGGTCC; -10 box TGCAT; weak evidence; PMID 11528004, 14529615, 16862137, 10536136
- atoDp (first gene atoD, acetyl-CoA:acetoacetyl-CoA transferase subunit α); -35 box TGGCAC; -10 box TGCTA; weak evidence; PMID 11528004, 14529615, 17616594, 10536136
- fdhFp (first gene fdhF, formate dehydrogenase H); -35 box TGGCAT; -10 box TGCAT; weak evidence; PMID 14529615, 2443100, 8034727
- hycAp (first gene hycA, regulator of the transcriptional regulator FhlA); -35 box TGGCAC; -10 box TGCTT; strong evidence; PMID 14529615, 2181234
- hypAp (first gene hypA, hydrogenase 3 Ni(2+) incorporation protein HypA); -35 box TGGCAC; -10 box TGCTT; strong evidence; PMID 14529615, 1849603, 8034728
- glnHp2 (first gene glnH, L-glutamine ABC transporter periplasmic binding protein); -35 box TGGCAC; -10 box TTCAT; weak evidence; PMID 14529615, 3550701
- glnAp2 (first gene glnA, glutamine synthetase); -35 box TGGCAC; -10 box CGCTT; strong evidence; PMID 11532153, 14529615, 2571609, 3304660
- rtcBp (first gene rtcB, RNA-splicing ligase); -35 box TGGCAC; -10 box TGCAA; strong evidence; PMID 14529615, 9738023
- rpoHp6 (first gene rpoH, RNA polymerase sigma factor RpoH); -35 box TGGCAC; -10 box TGCTA; confirmed evidence; PMID 14529615, 17185540, 9987139
- hydNp (first gene hydN, putative electron transport protein HydN); -35 box TGGCAT; -10 box TGAAT; weak evidence; PMID 14529615, 8661925
- nacp (first gene nac, DNA-binding transcriptional dual regulator Nac); -35 box TGGCAA; -10 box TGCAA; strong evidence; PMID 14529615, 9495755
- glnKp (first gene glnK, nitrogen regulatory protein PII-2); -35 box TGGCAC; -10 box TGCAA; weak evidence; PMID 11528004, 14529615, 8843440, 10536136
- hyfAp (first gene hyfA, hydrogenase 4 component A); -35 box TGGCAT; -10 box TGCAA; weak evidence; PMID 12426353, 14529615
- zraPp (first gene zraP, signaling pathway modulator ZraP); -35 box TGGCAC; -10 box TGCAA; weak evidence; PMID 11243806, 11528004, 14529615, 10536136
- zraSp (first gene zraS, sensor histidine kinase ZraS); -35 box TGGCAT; -10 box TGCTG; weak evidence; PMID 11243806, 11528004, 14529615, 10536136

Genes transcribed (141):
acrD, actP, amtB, argT, aslB, astA, astB, astC, astD, astE, atoA, atoB, atoD, atoE, chaC, dcuD, ddpA, ddpB, ddpC, ddpD, ddpF, ddpX, emrD, fdhF, fhlA
flhC, flhD, focB, glmY, glnA, glnG, glnH, glnK, glnL, glnP, glnQ, glnZ, glpQ, gltI, gltJ, gltK, gltL, gnsA, hisJ, hisM, hisP, hisQ, htpG, hycA, hycB
hycC, hycD, hycE, hycF, hycG, hycH, hycI, hydN, hyfA, hyfB, hyfC, hyfD, hyfE, hyfF, hyfG, hyfH, hyfI, hyfJ, hyfR, hypA, hypB, hypC, hypD, hypE, hypF
ibpB, nac, nikA, nikB, nikC, nikD, nikE, nikR, norV, norW, patA, potF, potG, potH, potI, prpB, prpC, prpD, prpE, pspA, pspB, pspC, pspD, pspE, pspG
pspH, puuP, radD, rcdB, relA, rhaD, rpoE, rpoH, rseA, rseB, rseC, rseD, rtcA, rtcB, rtcR, rutA, rutB, rutC, rutD, rutE, rutF, rutG, sroC, ssnA, xapB
xdhA, xdhB, xdhC, yaaU, yahE, yeaG, yeaH, ygfK, yhdW, yhdX, yhdY, yhdZ, ymjE, zraP, zraR, zraS
